Possible Homo sapiens genes, matched automatically to the figure's text: TICAM2, TICAM1, TRAF6, FOS, JUN, MAP3K1, MAP3K7, IL21, MYD88, MAP2K1, STAT3, IL17F, STK11, IL17A, KRAS, SRC, RORC, PPARG, EGFR, PTK2, PDPK1, AKT1, TSC2

Caption: Model of PPARγ pathway in psoriasis (simplified version). Changes in gene expression are highlighted according to results of analysis in red (over-expressed genes) and in blue (down-expressed genes). In psoriatic lesion, cytokines, growth factors, pathogens, apoptotic debris as well as dendritic cells activates TLRs, AGER and EGFR among other receptors on the surface of keratinocytes and T-cells. Activates receptors transfer the signal to their canonical cascades such as G-couple proteins, PI3K, PKA, MAPK1, or calcium (not shown). As a result, several direct inhibitors of PPARG protein such as TSC2 or inhibitors of PPARG expression (FOSL1, Jun/Fos) became over activated. When PPARG is inhibited on both RNA expression and protein levels, this causes higher than normal expression of interleukins (such as IL17A) via STAT3 and RORC transcription factors. See for references and links to publications that support protein-protein interactions in the model.
Paper: Analysis of PPARγ Signaling Activity in Psoriasis. Vladimir Sobolev, et al. Int J Mol Sci. 2021 Aug;22(16):8603. PMC8395241, F7
Pathway figure: Analysis of PPARG Signaling Activity in Psoriasis
